Category: Dystonia Disorders
Organism: Homo sapiens
Source: DisGeNet, disease

Members (7):
1. ALDH5A1, GLRA1, GNAL, KMT2B, PRKRA, THAP1, TOR1A